Caption: Redesigned biosynthetic pathway of retinoic acid from β-carotene in recombinant Escherichia coli. The genes involved in this redesigned pathway are dxs (encoding1-deoxy-d-xylulose-5-phosphate synthase); dxr (1-deoxy-d-xylulose-5-phosphate reductoisomerase); idi (isopentenyl diphosphate isomerase); ispA (farnesyl diphosphate synthase); crtE (geranylgeranyl diphosphate synthase); crtB (phytoene synthase); crtI (phytoene desaturase); crtY (lycopene cyclase); blh (β-carotene 15,15′-oxygenase); and raldh (retinal dehydrogenase).
Paper: Microbial Production of Bioactive Retinoic Acid Using Metabolically Engineered Escherichia coli. Minjae Han, et al. Microorganisms. 2021 Jul;9(7):1520. PMC8305374, F1
Pathway figure: Microbial Production of Bioactive Retinoic Acid Using Metabolically Engineered Escherichia coli
